sulfonate (cpd16207) in ModelSEED biochemistry

Formed in:
- H2O [inside] + ATP [inside] + sulfonate [outside] => ADP [inside] + Phosphate [inside] + H+ [inside] + sulfonate [inside] (rxn11182)
Consumed in:
- O2 + FMNH2 + sulfonate <=> H2O + FMN + Sulfite (rxn11183)